Curated chemical-gene interactions, Comparative Toxicogenomics Database
Organism: Danio rerio

The compound results in decreased expression of mRNA:
- flt1, kdrl, vegfaa (PMID 36464354)

Effects on cell and tissue processes:
- the compound results in increased negative regulation of angiogenesis, in Head (PMID 36464354)
- the compound results in increased negative regulation of angiogenesis, in Tail (PMID 36464354)
- the compound results in increased negative regulation of cell migration, in Tail (PMID 36464354)

Compound: spiromesifen (MeSH C521569)
